a globoside NORint + UDP-alpha-D-galactose = a globoside NOR2 + UDP + H(+)
Rhea reaction RHEA:43588

Left side:
- a globoside NORint [N-acetyl-β-D-galactosaminyl-(1→3)-α-D-galactosyl-(1→4)-N-acetyl-β-D-galactosaminyl-(1→3)-α-D-galactosyl-(1→4)-β-D-galactosyl-(1→4)-β-D-glucosyl-(1↔1')-Ceramide]: CHEBI:140616; formula C44H73N3O33R2, charge 0; SMILES [1*][C@@H](O)[C@H](CO[C@@H]1O[C@H](CO)[C@@H](O[C@@H]2O[C@H](CO)[C@H](O[C@H]3O[C@H](CO)[C@H](O)[C@H](O[C@@H]4O[C@H](CO)[C@H](O[C@H]5O[C@H](CO)[C@H](O)[C@H](O[C@@H]6O[C@H](CO)[C@H](O)[C@H](O)[C@H]6NC(C)=O)[C@H]5O)[C@H](O)[C@H]4NC(C)=O)[C@H]3O)[C@H](O)[C@H]2O)[C@H](O)[C@H]1O)NC([2*])=O
- UDP-alpha-D-galactose [UDP-α-D-galactose(2−)]: CHEBI:66914; formula C15H22N2O17P2, charge -2; SMILES O=c1ccn([C@@H]2O[C@H](COP(=O)([O-])OP(=O)([O-])O[C@H]3O[C@H](CO)[C@H](O)[C@H](O)[C@H]3O)[C@@H](O)[C@H]2O)c(=O)[nH]1
Right side:
- a globoside NOR2 [α-D-galactosyl-(1→4)-N-acetyl-β-D-galactosaminyl-(1→3)-α-D-galactosyl-(1→4)-N-acetyl-β-D-galactosaminyl-(1→3)-α-D-galactosyl-(1→4)-β-D-galactosyl-(1→4)-β-D-glucosyl-(1↔1')-ceramide]: CHEBI:140619; formula C50H83N3O38R2, charge 0; SMILES [1*][C@@H](O)[C@H](CO[C@@H]1O[C@H](CO)[C@@H](O[C@@H]2O[C@H](CO)[C@H](O[C@H]3O[C@H](CO)[C@H](O)[C@H](O[C@@H]4O[C@H](CO)[C@H](O[C@H]5O[C@H](CO)[C@H](O)[C@H](O[C@@H]6O[C@H](CO)[C@H](O)[C@H](O[C@H]7O[C@H](CO)[C@H](O)[C@H](O)[C@H]7O)[C@H]6NC(C)=O)[C@H]5O)[C@H](O)[C@H]4NC(C)=O)[C@H]3O)[C@H](O)[C@H]2O)[C@H](O)[C@H]1O)NC([2*])=O
- UDP [UDP(3−)]: CHEBI:58223; formula C9H11N2O12P2, charge -3; SMILES O=c1ccn([C@@H]2O[C@H](COP(=O)([O-])OP(=O)([O-])[O-])[C@@H](O)[C@H]2O)c(=O)[nH]1
- H(+) [hydron]: CHEBI:15378; formula H, charge 1; SMILES [H+]
Reaction SMILES (left to right): [1*][C@@H](O)[C@H](CO[C@@H]1O[C@H](CO)[C@@H](O[C@@H]2O[C@H](CO)[C@H](O[C@H]3O[C@H](CO)[C@H](O)[C@H](O[C@@H]4O[C@H](CO)[C@H](O[C@H]5O[C@H](CO)[C@H](O)[C@H](O[C@@H]6O[C@H](CO)[C@H](O)[C@H](O)[C@H]6NC(C)=O)[C@H]5O)[C@H](O)[C@H]4NC(C)=O)[C@H]3O)[C@H](O)[C@H]2O)[C@H](O)[C@H]1O)NC([2*])=O.O=C1C=CN([C@@H]2O[C@H](COP(=O)([O-])OP(=O)([O-])O[C@H]3O[C@H](CO)[C@H](O)[C@H](O)[C@H]3O)[C@@H](O)[C@H]2O)C(=O)N1>>[1*][C@@H](O)[C@H](CO[C@@H]1O[C@H](CO)[C@@H](O[C@@H]2O[C@H](CO)[C@H](O[C@H]3O[C@H](CO)[C@H](O)[C@H](O[C@@H]4O[C@H](CO)[C@H](O[C@H]5O[C@H](CO)[C@H](O)[C@H](O[C@@H]6O[C@H](CO)[C@H](O)[C@H](O[C@H]7O[C@H](CO)[C@H](O)[C@H](O)[C@H]7O)[C@H]6NC(C)=O)[C@H]5O)[C@H](O)[C@H]4NC(C)=O)[C@H]3O)[C@H](O)[C@H]2O)[C@H](O)[C@H]1O)NC([2*])=O.O=C1C=CN([C@@H]2O[C@H](COP(=O)([O-])OP(=O)([O-])[O-])[C@@H](O)[C@H]2O)C(=O)N1.[H+]
Status: approved, chemically balanced.
Cross-references: KEGG R11377
General form of 1 reaction(s):
- a globoside NORint (d18:1(4E)) + UDP-alpha-D-galactose = a globoside NOR2 (d18:1(4E)) + UDP + H(+) (RHEA:44836)

Literature: PMID:27538840
